Causal activity model. Organism: Danio rerio.

1. activity of runx2b [PMID 39741296]
   is causally upstream of or within ossification involved in bone maturation [PMID 39741296]

Gene products: runx2b

Model: Ossification involved in bone maturation enabled by runx2b Drer